# 2-Hydroxy-3-methylbenzalpyruvate
KEGG compound C14086

Properties
* Formula: C11H10O4
* Exact mass: 206.0579
* Mol weight: 206.19

Reactions
* 2-Hydroxy-8-methylchromene-2-carboxylate <=> 2-Hydroxy-3-methylbenzalpyruvate (R06912, EC 5.3.99.-)
* 2-Hydroxy-3-methylbenzalpyruvate + H2O <=> 3-Methylsalicylaldehyde + Pyruvate (R06913, EC 4.2.1.-)

Pathways
* Naphthalene degradation (map00626)
* Microbial metabolism in diverse environments (map01120)
* Degradation of aromatic compounds (map01220)

Cross-references
* PubChem: 854322
* ChEBI: 34281
* J-GLOBAL: J2.787.854G
